E3 ubiquitin-protein ligase Arkadia (gene RNF111, UniProt Q6ZNA4, HMDBP14477); also called RING finger protein 111, RING-type E3 ubiquitin transferase Arkadia, hRNF111

Organism: Homo sapiens
EC: 2.3.2.27
Specific function: E3 ubiquitin-protein ligase (PubMed:26656854). Required for mesoderm patterning during embryonic development (By similarity). Acts as an enhancer of the transcriptional responses of the SMAD2/SMAD3 effectors, which are activated downstream of BMP (PubMed:14657019, PubMed:16601693). Acts by mediating ubiquitination and degradation of SMAD inhibitors such as SMAD7, inducing their proteasomal degradation and thereby enhancing the transcriptional activity of TGF-beta and BMP (PubMed:14657019, PubMed:16601693). In addition to enhance transcription of SMAD2/SMAD3 effectors, also regulates their turnover by mediating their ubiquitination and subsequent degradation, coupling their activation with degradation, thereby ensuring that only effectors 'in use' are degraded (By similarity). Activates SMAD3/SMAD4-dependent transcription by triggering signal-induced degradation of SNON isoform of SKIL (PubMed:17591695). Associates with UBE2D2 as an E2 enzyme (PubMed:22411132). Specifically binds polysumoylated chains via SUMO interaction motifs (SIMs) and mediates ubiquitination of sumoylated substrates (PubMed:23751493). Catalyzes 'Lys-63'-linked ubiquitination of sumoylated XPC in response to UV irradiation, promoting nucleotide excision repair (PubMed:23751493). Mediates ubiquitination and degradation of sumoylated PML (By similarity). The regulation of the BMP-SMAD signaling is however independent of sumoylation and is not dependent of SUMO interaction motifs (SIMs) (By similarity).
Domains: zf-RING_2 (PF13639), RNF111_N (PF15303)

Pathways:
protein ubiquitination

Associated metabolites:
TGF-beta

Gene Ontology:
Biological process: positive regulation of transcription, DNA-dependent; pattern specification process; positive regulation of transcription from RNA polymerase II promoter; protein ubiquitination; positive regulation of protein ubiquitination; protein polyubiquitination; ubiquitin-dependent protein catabolic process; global genome nucleotide-excision repair; positive regulation of transforming growth factor beta receptor signaling pathway; ubiquitin-dependent SMAD protein catabolic process
Cellular component: cytosol; cytoplasm; nucleus; nucleoplasm; PML body; protein-containing complex
Molecular function: metal ion binding; ubiquitin protein ligase activity; SMAD binding; SUMO polymer binding

References:
PMID 14702039, PMID 15489334, PMID 17974005, PMID 16572171, PMID 14657019, PMID 16601693, PMID 28112733, PMID 25755297, PMID 23751493, PMID 17591695, PMID 23086935, PMID 26656854